Organism: Homo sapiens

Regulation collected from pathway and interaction resources:
- GSK3B (Glycogen synthase kinase-3 beta) activates [this gene product] [PhosphoSite, SIGNOR, iPTMnet; PMID 30123351, 30894654, 34636991]
- RETN (Resistin) acts on [this gene product] [CellChatDB, Cellinker; PMID 30809105]
- Signalling regulators without a cited paper, each activates [this gene product]: ADCY1 [Wang]; CCK, MAVS, PPIP5K1, RIPK2, TICAM1 [KEGG]
- Signalling regulators without a cited paper, each inhibits [this gene product]: OTUD5 [KEGG]
- AR (Androgen receptor) regulates transcription of [this gene product] [HTRIdb; PMID 20610535]
- FOXP3 (Forkhead box protein P3) regulates transcription of [this gene product] [HTRIdb; PMID 20554955]
- TAL1 (T-cell acute lymphocytic leukemia protein 1) regulates transcription of [this gene product] [PAZAR, ReMap, DoRothEA confidence B; PMID 21795385]
- hsa-miR-1-3p targets the mRNA of [this gene product] [miRecords; PMID 15685193]
- Phosphorylation at Ser308 by GSK3B [PhosphoSite, SIGNOR; PMID 30123351]
- Phosphorylation at Ser310 by GSK3B [PhosphoSite, SIGNOR; PMID 30123351]
- Binding partners, no direction known: ACTB [HINT, HPRD; PMID 33961781, 35271311, 8761950]; ACTG1 [HINT, HPRD, Lit-BM-17; PMID 35271311, 8761950, 11950878]; ASAH1 [Cui2007, Wang]; [this gene product] [HINT, HPRD, Lit-BM-17, MPPI; PMID 15311924, 8761950]; CAP2 [HINT, HPRD, Lit-BM-17, MPPI, SPIKE; PMID 33961781, 8761950, 16189514]; CFTR [HINT, IntAct; PMID 26618866, 29924966, 35156780]; SERPINB8 [HPRD, SPIKE; PMID 8761950, 16189514]

Intercellular roles and location: extracellular, intracellular, plasma membrane, receptor

Target: CAP1
Identifier: Q01518
Protein name: Adenylyl cyclase-associated protein 1